OR2W1: pathway-derived functional interactions
Reactome functional interaction network. Organism: Homo sapiens.

- OR2W1 is functionally linked, without direction, to [same complex, shared input] GNAL, GNB1, GNG13.